cmasa (ZFIN:ZDB-GENE-050420-277)
Organism: Danio rerio
Type: Gene Ontology causal activity model

Annotated activities:
- cmasa has N-acylneuraminate cytidylyltransferase activity [direct assay: PMID 22351762]
Other statements:
- cmasa (located in nucleus) [direct assay: PMID 22351762]